# PTS-dependent dihydroxyacetone kinase, phosphotransferase subunit dhaM (dhaM, b1198, UniProt P37349); also called Phosphocarrier protein HPr, Protein H, Phosphotransferase enzyme IIA component, PTS system EIIA component

Organism: Escherichia coli K-12 MG1655
EC: 2.7.1.121
General function: Involved in transferase activity, transferring phosphorus-containing groups
Specific function: Phosphotransferase subunit of the dihydroxyacetone kinase, which is responsible for phosphorylating dihydroxyacetone. DhaM serves as the phosphoryl donor. It is phosphorylated by HPr, then it donates its phosphoryl group to dhaL-ADP, which eventually transmits it to dihydroxyacetone

## Reactions
Phosphoenolpyruvic acid + protein L-histidine => Pyruvic acid + protein N(pi)-phospho-L-histidine
Protein EIIA N(pi)-phospho-L-histidine + dhaL-ADP => protein EIIA + dhaL-ATP

## Metabolites
Dihydroxyacetone; Dihydroxyacetone phosphate; Phosphoenolpyruvic acid; Pyruvic acid

## Gene Ontology
Component: cell part; cytoplasm; integral to membrane; intracellular part; intrinsic to membrane; membrane part
Function: catalytic activity; cation transmembrane transporter activity; cation:sugar symporter activity; ion transmembrane transporter activity; phosphoenolpyruvate-protein phosphotransferase activity; phosphotransferase activity, nitrogenous group as acceptor; solute:cation symporter activity; substrate-specific transmembrane transporter activity; sugar:hydrogen symporter activity; transferase activity; transferase activity, transferring phosphorus-containing groups; transmembrane transporter activity; transporter activity
Process: carbohydrate transport; cellular metabolic process; establishment of localization; metabolic process; phosphate metabolic process; phosphoenolpyruvate-dependent sugar phosphotransferase system; phosphorus metabolic process; phosphorylation; transport

## References
PMID 9278503, PMID 7984428, PMID 2671658, PMID 11350937, PMID 16738553, PMID 8905232